a-acetylated N-termini of parasite proteins

Organism: Plasmodium falciparum 3D7
Source: Malaria Parasite Metabolic Pathways (MPMP)

Category: Biochemistry > Post-translational - Single amino acid modification

Proteins in the map:
- PF3D7_0102200: ring-infected erythrocyte surface antigen
- PF3D7_0104200: StAR-related lipid transfer protein
- PF3D7_0104500: conserved protein, unknown function
- PF3D7_0105300: cyclase-associated protein
- PF3D7_0106200: conserved Plasmodium protein, unknown function
- PF3D7_0106300: calcium-transporting ATPase, ATP6
- PF3D7_0109200: cleavage and polyadenylation specificity factor subunit 5
- PF3D7_0113900: Plasmodium exported protein (hyp8)
- PF3D7_0203400: conserved Plasmodium protein, unknown function
- PF3D7_0206800: merozoite surface protein 2
- PF3D7_0207000: merozoite surface protein 4
- PF3D7_0207500: serine repeat antigen 6
- PF3D7_0207600: serine repeat antigen 5
- PF3D7_0210000: secretory complex protein 61 gamma subunit
- PF3D7_0213700: conserved protein, unknown function
- PF3D7_0214000: T-complex protein 1 subunit theta
- PF3D7_0218500: small nuclear ribonucleoprotein Sm D2, putative
- PF3D7_0219400: ribosome associated membrane protein RAMP4, putative
- PF3D7_0220000: liver stage antigen 3
- PF3D7_0221200: Plasmodium exported protein (hyp15), unknown function
- PF3D7_0301400: Plasmodium exported protein, unknown function
- PF3D7_0301700: Plasmodium exported protein, unknown function
- PF3D7_0302900: exportin-1, putative
- PF3D7_0303600: plasmoredoxin
- PF3D7_0304900: conserved Plasmodium protein, unknown function
- PF3D7_0305200: grip domain-containing protein, putative
- PF3D7_0305700: ubiquitin-conjugating enzyme mms2, putative
- PF3D7_0306200: activator of Hsp90 ATPase, AHA1
- PF3D7_0307100: 40S ribosomal protein S12, putative
- PF3D7_0307200: 60S ribosomal protein L7, putative
- PF3D7_0308200: T-complex protein 1 subunit eta
- PF3D7_0308500: activator of Hsp90 ATPase, putative
- PF3D7_0308600: pre-mRNA-processing factor 19, putative
- PF3D7_0309600: 60S acidic ribosomal protein P2
- PF3D7_0317000: proteasome subunit alpha type-3, putative
- PF3D7_0317600: 40S ribosomal protein S11, putative
- PF3D7_0319100: E3 ubiquitin-protein ligase RBX1, putative
- PF3D7_0320700: signal peptidase complex subunit SPC2, putative
- PF3D7_0320800: ATP-dependent RNA helicase DDX6
- PF3D7_0322000: peptidyl-prolyl cis-trans isomerase
- PF3D7_0323500: survival motor neuron-like protein
- PF3D7_0323700: U4/U6.U5 tri-snRNP-associated protein 1, putative
- PF3D7_0406100: V-type proton ATPase subunit B
- PF3D7_0406700: klraq domain-containing protein, putative
- PF3D7_0413900: ubiquitin carboxyl-terminal hydrolase 13, putative
- PF3D7_0415000: ATPase get3, putative, Get3
- PF3D7_0416800: small GTP-binding protein sar1
- PF3D7_0418200: eukaryotic translation initiation factor 3 subunit m, putative
- PF3D7_0419600: ran-specific GTPase-activating protein 1, putative
- PF3D7_0419900: phosphatidylinositol 4-kinase, putative
- PF3D7_0422400: 40S ribosomal protein S19
- PF3D7_0424600: plasmodium exported protein (phistb)
- PF3D7_0425500: PIR protein stevor
- PF3D7_0501000: Plasmodium exported protein, unknown function
- PF3D7_0503400: actin-depolymerizing factor 1
- PF3D7_0505800: small ubiquitin-related modifier
- PF3D7_0505900: mediator of RNA polymerase II transcription subunit 11,
- PF3D7_0507100: 60S ribosomal protein L4
- PF3D7_0508700: pre-mRNA-processing ATP-dependent RNA helicase PRP5, putative
- PF3D7_0509300: conserved Plasmodium protein, unknown function
- PF3D7_0512000: prefoldin subunit 6
- PF3D7_0512600: ras-related protein Rab-1B
- PF3D7_0512700: orotate phosphoribosyltransferase
- PF3D7_0513100: conserved Plasmodium protein, unknown function
- PF3D7_0517000: 60S ribosomal protein L12, putative
- PF3D7_0519400: 40S ribosomal protein S24
- PF3D7_0521700: ATP-dependent RNA helicase ddx1, putative
- PF3D7_0525100: acyl-CoA synthetase
- PF3D7_0527200: ubiquitin carboxyl-terminal hydrolase 14
- PF3D7_0528200: eukaryotic translation initiation factor 3 subunit E, putative
- PF3D7_0532300: Plasmodium exported protein (PHISTb), unknown function
- PF3D7_0532400: lysine-rich membrane-associated PHISTb protein
- PF3D7_0606100: RNA-binding protein, putative
- PF3D7_0606900: glutaredoxin-like protein
- PF3D7_0608500: proteasome subunit alpha type-2, putative
- PF3D7_0608800: ornithine aminotransferase
- PF3D7_0610400: histone H3
- PF3D7_0614200: cytosolic Fe-S cluster assembly factor NAR1, putative
- PF3D7_0616300: conserved Plasmodium protein, unknown function
- PF3D7_0617200: bfr1 domain-containing protein, putative
- PF3D7_0617900: histone H3 variant
- PF3D7_0618700: trafficking protein particle complex subunit 6A, putative
- PF3D7_0621200: pyridoxine biosynthesis protein PDX1
- PF3D7_0623600: splicing factor-like protein, putative
- PF3D7_0623900: ribonuclease H2 subunit A, putative
- PF3D7_0624000: hexokinase
- PF3D7_0626700: ATPase, putative
- PF3D7_0626800: pyruvate kinase
- PF3D7_0627400: mitochondrial import inner membrane translocase subunit TIM22, putative
- PF3D7_0627500: protein DJ-1
- PF3D7_0631400: Pfmc-2TM Maurer's cleft two transmembrane protein
- PF3D7_0702400: small exported membrane protein 1
- PF3D7_0702500: Plasmodium exported protein, unknown function
- PF3D7_0703100: cytosolic iron-sulfur assembly component 2, putative
- PF3D7_0708400: heat shock protein 90
- PF3D7_0714000: histone H2B variant
- PF3D7_0714500: transcription elongation factor s-II, putative
- PF3D7_0716300: conserved Plasmodium protein, unknown function
- PF3D7_0719000: conserved Plasmodium protein, unknown function
- PF3D7_0720100: pre-rRNA-processing protein ESF2, putative
- PF3D7_0720800: Ham1-like protein, putative
- PF3D7_0721400: rhoptry protein, putative
- PF3D7_0721600: 40S ribosomal protein S5, putative
- PF3D7_0721800: conserved Plasmodium protein, unknown function
- PF3D7_0722500: pre-mRNA-splicing factor CWC15, putative
- PF3D7_0723600: proteasome assembly chaperone 4, putative
- PF3D7_0731300: Plasmodium exported protein (PHISTb), unknown function
- PF3D7_0801000: Plasmodium exported protein PHISTc
- PF3D7_0801800: mannose-6-phosphate isomerase, putative
- PF3D7_0802200: 1-cys peroxiredoxin
- PF3D7_0804800: peptidyl-prolyl cis-trans isomerase
- PF3D7_0807800: 26S proteasome regulatory subunit RPN10, putative
- PF3D7_0807900: tyrosine--tRNA ligase
- PF3D7_0808400: coatomer subunit epsilon, putative
- PF3D7_0810800: hydroxymethyldihydropterin pyrophosphokinase-dihydropteroate synthase
- PF3D7_0813300: npl domain-containing protein, putative
- PF3D7_0814200: DNA/RNA-binding protein Alba 1
- PF3D7_0815200: importin beta, putative
- PF3D7_0815600: eukaryotic translation initiation factor 3 subunit G, putative
- PF3D7_0817500: histidine triad nucleotide-binding protein 1
- PF3D7_0818200: 14-3-3 protein
- PF3D7_0818700: DNA helicase, putative
- PF3D7_0818900: PfHsp70-1
- PF3D7_0819600: Ubiquitin-like domain
- PF3D7_0820500: protein transport protein YIF1, putative
- PF3D7_0821000: conserved Plasmodium protein, unknown function
- PF3D7_0821800: protein transport protein SEC61 subunit beta
- PF3D7_0822600: protein transport protein SEC23
- PF3D7_0823200: RNA-binding protein, putative
- PF3D7_0826700: receptor for activated c kinase
- PF3D7_0827900: protein disulfide isomerase
- PF3D7_0831400: Plasmodium exported protein, unknown function
- PF3D7_0831700: PfHsp70-x
- PF3D7_0903500: nucleoporin nup138, putative , Nup138
- PF3D7_0904100: AP-4 complex subunit epsilon, putative
- PF3D7_0906500: arginase
- PF3D7_0911900: inhibitor of cysteine proteases falstatin
- PF3D7_0912500: sap domain-containing protein
- PF3D7_0912900: 26S proteasome regulatory subunit RPN8, putative
- PF3D7_0913200: elongation factor 1-beta
- PF3D7_0914400: kelch13 interaction candidate kic3
- PF3D7_0914700: apicomplexan amino acid transporter apiat2, putative
- PF3D7_0914900: BSD-domain protein, putative
- PF3D7_0915200: ribonuclease H2 subunit C, putative
- PF3D7_0916800: conserved Plasmodium protein, unknown function
- PF3D7_0917900: PfHsp70-2
- PF3D7_0919000: nucleosome assembly protein
- PF3D7_0919300: thioredoxin-like protein 1, putative
- PF3D7_0921900: conserved Plasmodium protein, unknown function
- PF3D7_0922200: S-adenosylmethionine synthetase
- PF3D7_0922500: phosphoglycerate kinase
- PF3D7_0923000: DNA-directed RNA polymerase II subunit RPB3
- PF3D7_0923900: polyadenylate-binding protein 2, putative
- PF3D7_0924700: splicing factor 3A subunit 3, putative
- PF3D7_0925900: lipocalin, lcn
- PF3D7_0927100: conserved Plasmodium protein, unknown function
- PF3D7_0928900: guanylate kinase
- PF3D7_0931400: pub domain-containing protein, putative
- PF3D7_0932100: protein MAM3, putative
- PF3D7_0932200: profilin
- PF3D7_0934500: V-type proton ATPase subunit E, putative
- PF3D7_0935900: ring-exported protein 1
- PF3D7_0936300: ring-exported protein 3
- PF3D7_0936800: Plasmodium exported protein (PHISTc), unknown function
- PF3D7_1001500: early transcribed membrane protein 10., ETRAMP10.1
- PF3D7_1001600: exported lipase 2
- PF3D7_1001900: Plasmodium exported protein (hyp16), unknown function
- PF3D7_1002900: conserved Plasmodium protein, unknown function
- PF3D7_1003500: 40S ribosomal protein S20e, putative
- PF3D7_1006200: DNA/RNA-binding protein Alba 3
- PF3D7_1006500: conserved Plasmodium protein, unknown function
- PF3D7_1006600: phosducin-like protein, putative
- PF3D7_1006700: conserved Plasmodium protein, unknown function
- PF3D7_1006800: G-strand-binding protein 2
- PF3D7_1007900: eukaryotic translation initiation factor 3 subunit d, putative
- PF3D7_1008900: adenylate kinase
- PF3D7_1012400: hypoxanthine-guanine phosphoribosyltransferase
- PF3D7_1012700: NLI interacting factor-like phosphatase, putative
- PF3D7_1015300: methionine aminopeptidase 1b, putative
- PF3D7_1015600: heat shock protein 60
- PF3D7_1015900: enolase
- PF3D7_1016300: glycophorin binding protein
- PF3D7_1016600: Plasmodium exported protein (PHISTc), unknown function
- PF3D7_1017000: DNA polymerase delta catalytic subunit
- PF3D7_1017100: rhoptry neck protein 12
- PF3D7_1017900: 26S proteasome regulatory subunit p55, putative
- PF3D7_1022400: serine/arginine-rich splicing factor 4
- PF3D7_1026800: 40S ribosomal protein S2
- PF3D7_1027300: peroxiredoxin merozoite capping protein 1
- PF3D7_1028600: conserved Plasmodium protein, unknown function
- PF3D7_1029600: adenosine deaminase
- PF3D7_1031200: MORN repeat-containing protein 1
- PF3D7_1031600: gametocyte exported protein 15 conserved Plasmodium protein, unknown function
- PF3D7_1032800: centrosomal protein CEP110, putative
- PF3D7_1033700: bromodomain protein 2
- PF3D7_1033900: ubiquitin-conjugating enzyme e2, putative
- PF3D7_1035200: S-antigen
- PF3D7_1035900: merozoites-associated armadillo repeats protein
- PF3D7_1037700: enhancer of rudimentary homolog, putative
- PF3D7_1103100: 60S acidic ribosomal protein P1, putative
- PF3D7_1103600: actin-like protein, putative
- PF3D7_1107300: polyadenylate-binding protein-interacting protein 1, putative
- PF3D7_1107500: prefoldin, putative
- PF3D7_1108600: endoplasmic reticulum-resident calcium binding protein
- PF3D7_1110700: actin-like protein, putative
- PF3D7_1113000: conserved Plasmodium protein, unknown function
- PF3D7_1113400: ubiquitin domain-containing protein DSK2, putative
- PF3D7_1115400: cysteine proteinase falcipain 3
- PF3D7_1115700: cysteine proteinase falcipain 2a falcipain 2
- PF3D7_1115800: conserved Plasmodium protein, unknown function
- PF3D7_1116300: peptidyl-prolyl cis-trans isomerase
- PF3D7_1116400: guanine nucleotide-exchange factor SEC12
- PF3D7_1116700: dipeptidyl aminopeptidase 1 cathepsin C, homolog
- PF3D7_1117100: ubiquitin carboxyl-terminal hydrolase uch54
- PF3D7_1117700: GTP-binding nuclear protein RAN/TC4
- PF3D7_1119300: splicing factor U2AF small subunit, putative
- PF3D7_1120100: phosphoglycerate mutase, putative
- PF3D7_1121900: 3-phosphoinositide-dependent protein kinase 1
- PF3D7_1123400: eukaryotic peptide chain release factor GTP-binding subunit, putative, erf3
- PF3D7_1123900: 13 kda ribonucleoprotein-associated protein, putative
- PF3D7_1124600: ethanolamine kinase
- PF3D7_1124800: ribosome biogenesis regulatory protein, putative
- PF3D7_1125600: respiratory chain complex 4 associated protein 1
- PF3D7_1125900: XTBD domain-containing protein, putative (
- PF3D7_1126200: 40S ribosomal protein S18, putative
- PF3D7_1126400: mediator of RNA polymerase II transcription subunit 21
- PF3D7_1127600: CRAL/TRIO domain-containing protein, putative
- PF3D7_1128200: multiprotein bridging factor type 1, putative
- PF3D7_1129100: parasitophorous vacuolar protein 1
- PF3D7_1129200: 26S proteasome regulatory subunit RPN7, putative
- PF3D7_1130400: 26S protease regulatory subunit 6A, putative
- PF3D7_1131000: RNA-binding protein s1, putative
- PF3D7_1132200: T-complex protein 1 subunit alpha
- PF3D7_1134000: PfHsp70-3
- PF3D7_1138500: protein phosphatase 2C protein phosphatase PPM2
- PF3D7_1140200: conserved Plasmodium protein, unknown function
- PF3D7_1142500: 60S ribosomal protein L28
- PF3D7_1144900: ras-related protein Rab-6
- PF3D7_1145400: dynamin-like protein
- PF3D7_1147000: sporozoite and liver stage asparagine-rich protein sporozoite asparagine-rich protein
- PF3D7_1148700: Plasmodium exported protein (PHISTc), unknown function gametocyte exported protein 12
- PF3D7_1201000: Plasmodium exported protein (PHISTb), unknown function
- PF3D7_1203700: nucleosome assembly protein
- PF3D7_1204300: eukaryotic translation initiation factor 5A
- PF3D7_1204600: cytidine deaminase, putative
- PF3D7_1205600: tetratricopeptide repeat protein, putative
- PF3D7_1206700: eukaryotic translation initiation factor 5, putative
- PF3D7_1208900: protein phosphatase ppm11, putative
- PF3D7_1209200: U6 snRNA-associated Sm-like protein LSm7, putative
- PF3D7_1211700: DNA replication licensing factor MCM5, putative
- PF3D7_1212700: eukaryotic translation initiation factor 3 subunit A, putative
- PF3D7_1213200: mediator of RNA polymerase II transcription subunit 18,
- PF3D7_1213700: DNA-directed RNA polymerases I, II, and III subunit RPABC3, putative
- PF3D7_1213800: prolyl-tRNA synthetase proline--tRNA ligase
- PF3D7_1216900: DNA-binding chaperone, putative
- PF3D7_1219100: clathrin heavy chain, putative
- PF3D7_1222500: diphthine--ammonia ligase, putative
- PF3D7_1223200: nucleus export protein BRR6, putative
- PF3D7_1224000: GTP cyclohydrolase I
- PF3D7_1224300: polyadenylate-binding protein 1, putative
- PF3D7_1224500: histone chaperone ASF1
- PF3D7_1225800: ubiquitin-activating enzyme E1
- PF3D7_1226300: haloacid dehalogenase-like hydrolase, putative
- PF3D7_1230700: protein transport protein SEC13
- PF3D7_1231100: ras-related protein Rab-2
- PF3D7_1232100: 60 kDa chaperonin
- PF3D7_1236100: clustered-asparagine-rich protein
- PF3D7_1238100: calcyclin binding protein, putative
- PF3D7_1240400: erythrocyte membrane protein 1, PfEMP1
- PF3D7_1241700: replication factor C subunit 4, putative
- PF3D7_1242800: rab specific GDP dissociation inhibitor
- PF3D7_1243000: syntaxin-16, putative
- PF3D7_1244600: ADP-ribosylation factor GTPase-activating protein 1, arfgap1
- PF3D7_1245900: ankyrin-repeat protein, putative
- PF3D7_1246200: actin I
- PF3D7_1248500: bax inhibitor 1, putative
- PF3D7_1248900: 26S protease regulatory subunit 8, putative
- PF3D7_1250000: rRNA-processing protein fcf2, putative
- PF3D7_1250300: vacuolar protein sorting-associated protein 26, putative
- PF3D7_1250700: transcription initiation factor iia subunit 2, putative
- PF3D7_1252300: conserved Plasmodium protein, unknown function
- PF3D7_1253000: gametocyte exported protein 1 gametocyte erythrocyte cytosolic protein
- PF3D7_1301700: cx3cl1-binding protein 2, gametocyte exported protein 7, GEXP7
- PF3D7_1302100: gamete antigen 27/25
- PF3D7_1302600: deoxyhypusine hydroxylase
- PF3D7_1304500: small heat shock protein, putative
- PF3D7_1304900: DNA-directed RNA polymerase II subunit RPB11, putative
- PF3D7_1306900: U1 small nuclear ribonucleoprotein A, putative
- PF3D7_1307000: exosome complex component RRP40, putative
- PF3D7_1308300: 40S ribosomal protein S27
- PF3D7_1309100: 60S ribosomal protein L24, putative
- PF3D7_1310700: PhIL1-interacting protein PhIP
- PF3D7_1311500: 26S protease regulatory subunit 7, putative; 26S proteasome AAA-ATPase subunit RPT1, putative
- PF3D7_1311800: M1-family alanyl aminopeptidase
- PF3D7_1314100: conserved Plasmodium protein, unknown function
- PF3D7_1315000: conserved protein, unknown function
- PF3D7_1315900: exportin-T, putative
- PF3D7_1317800: 40S ribosomal protein S19
- PF3D7_1320600: ras-related protein Rab-11A
- PF3D7_1320900: RNA-binding protein, putative
- PF3D7_1321700: splicing factor 1
- PF3D7_1323200: V-type proton ATPase subunit G, putative
- PF3D7_1324200: micro-fibrillar-associated protein, putative
- PF3D7_1324900: L-lactate dehydrogenase
- PF3D7_1328300: conserved Plasmodium protein, unknown function
- PF3D7_1331100: DNA polymerase theta, putative
- PF3D7_1331300: signal peptidase complex catalytic subunit SEC11
- PF3D7_1334500: MSP7-like protein
- PF3D7_1335100: merozoite surface protein 7
- PF3D7_1336800: nuclear movement protein, putative
- PF3D7_1338300: elongation factor 1-gamma, putative
- PF3D7_1340700: ras-related protein Rab-11B
- PF3D7_1343000: phosphoethanolamine N-methyltransferase
- PF3D7_1347200: nucleoside transporter 1, NT1
- PF3D7_1347700: ethanolamine-phosphate cytidylyltransferase
- PF3D7_1349600: conserved Plasmodium protein, unknown function
- PF3D7_1351400: 60S ribosomal protein L17, putative
- PF3D7_1352500: thioredoxin-related protein, putative
- PF3D7_1353100: Plasmodium exported protein, unknown function
- PF3D7_1354900: conserved Plasmodium protein, unknown function
- PF3D7_1355100: DNA replication licensing factor MCM6
- PF3D7_1357800: T-complex protein 1 subunit delta, tcp-1-delta
- PF3D7_1357900: pyrroline-5-carboxylate reductase, putative
- PF3D7_1358400: conserved Plasmodium protein, unknown function
- PF3D7_1360200: ER membrane protein complex subunit 3, putative EMC3
- PF3D7_1360900: RNA-binding protein, putative
- PF3D7_1362200: RuvB-like helicase 3
- PF3D7_1364500: exosome complex component RRP45, putative
- PF3D7_1364800: DNA-directed RNA polymerases I, II, and III subunit RPABC1, putative
- PF3D7_1366000: conserved Plasmodium protein, unknown function
- PF3D7_1368900
- PF3D7_1401100: DnaJ protein, putative
- PF3D7_1401400: early transcribed membrane protein 14.1
- PF3D7_1401600: Plasmodium exported protein (PHISTb), unknown function; MEC domain-containing protein
- PF3D7_1404100: cytochrome c, putative
- PF3D7_1404900: conserved Plasmodium protein, unknown function
- PF3D7_1405600: ribonucleoside-diphosphate reductase small chain, putative
- PF3D7_1406000: RNA-binding protein 8a, putative
- PF3D7_1406300: glycerophosphodiester phosphodiesterase
- PF3D7_1406700: vacuolar protein sorting-associated protein 29
- PF3D7_1407800: plasmepsin IV
- PF3D7_1407900: plasmepsin I
- PF3D7_1408100: plasmepsin III histo-aspartic protease
- PF3D7_1408500: conserved Plasmodium protein, unknown function
- PF3D7_1408900: tRNA-dihydrouridine synthase, putative
- PF3D7_1409400: conserved Plasmodium membrane protein, unknown function
- PF3D7_1410200: CTP synthase
- PF3D7_1410400: rhoptry-associated protein 1
- PF3D7_1412100: mini-chromosome maintenance complex-binding protein, putative
- PF3D7_1412300: nuclear transport factor 2, putative
- PF3D7_1412500: actin II
- PF3D7_1414400: serine/threonine protein phosphatase PP1
- PF3D7_1415000: uracil-DNA glycosylase
- PF3D7_1416900: prefoldin subunit 2, putative
- PF3D7_1417700: conserved Plasmodium protein, unknown function
- PF3D7_1418000: ubiquitin fusion degradation protein UFD1, putative
- PF3D7_1419300: glutathione S-transferase
- PF3D7_1426100: transcription factor btf3, putative
- PF3D7_1427900: leucine-rich repeat protein
- PF3D7_1428300: proliferation-associated protein 2g4, putative
- PF3D7_1432000: syntaxin, Qa-SNARE family
- PF3D7_1433600: signal peptidase complex subunit spc1, putative
- PF3D7_1434000: CCR4-associated factor 16, putative
- PF3D7_1434200: calmodulin
- PF3D7_1435500: clathrin light chain, putative
- PF3D7_1436000: glucose-6-phosphate isomerase
- PF3D7_1437900: HSP40, subfamily A
- PF3D7_1438900: thioredoxin peroxidase 1
- PF3D7_1439900: triosephosphate isomerase
- PF3D7_1440100: cohesin complex subunit, putative
- PF3D7_1441400: FACT complex subunit SSRP1, putative
- PF3D7_1442100: replication factor A protein 3, putative
- PF3D7_1443100: conserved Plasmodium protein, unknown function
- PF3D7_1443300: U6 snRNA-associated Sm-like protein LSm5, putative
- PF3D7_1444100: conserved Plasmodium protein, unknown function
- PF3D7_1444800: fructose-bisphosphate aldolase
- PF3D7_1445600: RNA-binding protein, putative
- PF3D7_1445900: ATP-dependent RNA helicase ddx17
- PF3D7_1446200: M17 leucyl aminopeptidase
- PF3D7_1446700: mediator of RNA polymerase II transcription subunit 9
- PF3D7_1448600: SNARE protein, putative
- PF3D7_1451100: elongation factor 2
- PF3D7_1451500: pre-mRNA-splicing factor CWF18, putative
- PF3D7_1452500: syntaxin-6, putative
- PF3D7_1454400: aminopeptidase P
- PF3D7_1454700: 6-phosphogluconate dehydrogenase, decarboxylating, putative
- PF3D7_1457500: vacuolar protein sorting-associated protein 4
- PF3D7_1458400: aminodeoxychorismate lyase
- PF3D7_1459000: ATP-dependent RNA helicase DBP5
- PF3D7_1459600: AP-4 complex accessory subunit tepsin, putative
- PF3D7_1459700: pyridoxal 5'-phosphate synthase, putative
- PF3D7_1462800: glyceraldehyde-3-phosphate dehydrogenase
- PF3D7_1463200: replication factor C subunit 3, putative
- PF3D7_1463500: fam-a protein
- PF3D7_1465900: 40S ribosomal protein S3
- PF3D7_1468000: conserved Plasmodium protein, unknown function
- PF3D7_1468900: zinc finger protein, putative
- PF3D7_1470900: proteasome subunit beta type-2, putative
- PF3D7_1471100: exported protein 2
- PF3D7_1472000: pre-mRNA-splicing factor ISY1, putative
- PF3D7_1472900: dihydroorotase, putative
- PF3D7_1473200: DnaJ protein, putative
- PF3D7_1474500: splicing factor 3A subunit 1, putative
- PF3D7_1474900: trailer hitch homolog, putative
